3-chlorobenzoate degradation I (via chlorocatechol) (MetaCyc pathway; reactions matched in BKMS-react)

1. 3-chlorobenzoate + NADH + H+ + dioxygen = 3-chloro-3,5-cyclohexadiene-l,2-diol-1-carboxylate + NAD+
   enzyme:  (EC 1.14.12)
   note: In UM-BBD, this reaction is given the EC number 1.14.12.10 , which however conflicts somewhat with the ENZYME db v.23.0, which shows that reaction as including the decarboxylation step. In UM-BBD, the pathway is drawn as if these are two separate steps, with a demonstratable intermediate compound.; natural substrates
   ids: MetaCyc RXN-9871
2. 3-chlorobenzoate + NADH + H+ + dioxygen = 5-chloro-3,5-cyclohexadiene-l,2-diol-1-carboxylate + NAD+
   enzyme:  (EC 1.14.12)
   note: In UM-BBD, this reaction is given the EC number 1.14.12.10 , which however conflicts somewhat with the ENZYME db v.23.0, which shows that reaction as including the decarboxylation step. In UM-BBD, the pathway is drawn as if these are two separate steps, with a demonstratable intermediate compound.; natural substrates
   ids: MetaCyc RXN-9872
3. 3-chloro-3,5-cyclohexadiene-l,2-diol-1-carboxylate + NAD+ = 3-chlorocatechol + CO2 + NADH
   enzyme:  (EC 1.3.1)
   note: natural substrates
   ids: MetaCyc RXN-9873
4. 5-chloro-3,5-cyclohexadiene-l,2-diol-1-carboxylate + NAD+ = 4-chlorocatechol + CO2 + NADH
   enzyme:  (EC 1.3.1)
   note: natural substrates
   ids: MetaCyc RXN-9874
Gene names in square brackets are Swiss-Prot proteins with that EC number.